TYMS (thymidylate synthetase)
Signalling relations curated in SPIKE. Organism: Homo sapiens.

Upstream: MIR215 inhibits (-) TYMS. Luciferase activity assay [Song 2010, PMID 20433742]
Interacts with: TNIK (Y2H) [PMID 17145710]